Glycogen degradation in Salmonella paratyphi A (strain AKU_12601)

Class: Glycan degradation

Member: Glycogen debranching enzyme, gene glgX (SSPA3163), UniProt B5BHI1, EC 3.2.1.196
  Hydrolysis of (1->6)-alpha-D-glucosidic linkages to branches with degrees of polymerization of three or four glucose residues in limit dextrin.
  Evidence for the pathway: by sequence model
